C-C motif chemokine 17
KEGG ortholog K21083
Symbol: CCL17

Pathways:
* Cytokine-cytokine receptor interaction (map04060)
* Viral protein interaction with cytokine and cytokine receptor (map04061)
* Chemokine signaling pathway (map04062)
* C-type lectin receptor signaling pathway (map04625)
* IL-17 signaling pathway (map04657)

Functional classification:
* KEGG Orthology (KO) > Brite Hierarchies > Protein families: signaling and cellular processes > Cytokines and neuropeptides
* Cytokines and neuropeptides > Cytokines > Chemokines

Genes in model organisms:
* Homo sapiens (human): CCL17
* Mus musculus (house mouse): Ccl17
* Rattus norvegicus (rat): Ccl17

References:
* Imai T et al. Molecular cloning of a novel T cell-directed CC chemokine expressed in thymus by signal sequence trap using Epstein-Barr virus vector. J Biol Chem 271:21514-21 (1996) PMID:8702936
